Acidic pathway of bile acid synthesis in metabolic regulations
The acidic pathway of bile acid synthesis: Not just an alternative pathway. William M. Pandak, et al. Liver Res. ;3(2):88-98. PMC6996149, F2

Induction of the acidic pathway increases oxysterols which primarily activates LXR. It results in an increase in lipogenesis through inducing the expression of SREBP-1c, ChREBP, FAS, ACC-1, and SCD-1. Upon fed state, glucose enters hepatocyte through the glucose transporter GLUT2 and is catalyzed into Acetyl-CoA via glycolysis and citrate cycle. LPK, a key enzyme in glycolysis, is under the transcriptional control of ChREBP. Therefore, chronic LXR activation strongly contribute to steatosis development. Whereas, LXR also plays a beneficial role in the degradation and the excretion of cholesterol whose excess can cause liver inflammation. Activation of LXR can stimulate reverse cholesterol transport and reduce the body’s cholesterol overload by inducing CYP7A1 to facilitate cholesterol metabolism through classical pathway, as well as, by inducing cholesterol transporters, including ABCA1, ABCG5/8, and ApoE. However, as seen in NASH, chronic oxysterol excess may also increase the inflammation due to their lipotoxicity. Furthermore, oxysterols are able to bind to INSIG, thereby inducing a close interaction between INSIG and SCAP, thus preventing SREBP export to the Golgi and subsequent activation. This interaction is central in the control exerted by some oxysterols on cholesterol metabolism. Abbreviations: ABCA1, ATP-binding cassette transporter A1; ABCG5/8, ATP-binding cassette transporter G5/G8; ACC-1, acetyl-CoA carboxylase 1; ChREBP, carbohydrate response element (ChRE)-binding protein; CYP7A1, cholesterol 7α-hydroxylase; CYP7B1, oxysterol 7α-hydroxylase; FAS, fatty acid synthase; HDL, high-density lipoprotein; INSIG, insulin induced gene protein; LPK, liver pyruvate kinase; LXR, liver X receptor; SCAP, sterol regulatory element binding protein (SREBP) cleavage-activating protein; SCD-1, stearoyl-CoA desaturase 1; SREBP-1c, sterol regulatory element binding protein-1c.

Text mining of the figure suggests these Homo sapiens genes: SCAP, CYP7B1, ABCG8, ABCG5, FAS
